Curated chemical-gene interactions, Comparative Toxicogenomics Database
Organism: Gallus gallus

The compound results in decreased activity of protein:
- ACHE (PMID 7713347)
- PNPLA6 (PMID 19778211)

Interactions in context:
- [Lasalocid co-treated with the compound] results in decreased activity of PNPLA6 protein (PMID 19778211)

Effects on cell and tissue processes:
- Lasalocid promotes the reaction [the compound results in decreased transmission of nerve impulse], in Motor Neurons (PMID 19778211)
- the compound promotes the reaction [Lasalocid results in decreased transmission of nerve impulse], in Motor Neurons (PMID 19778211)
- the compound results in decreased transmission of nerve impulse, in Motor Neurons (PMID 19778211)

Compound: phenylsaligenin cyclic phosphate (MeSH C046357)
